Reaction: Hydroxylamine + Butyramide <-> NH3 + Butyrylhydroxamic acid (SABIO-RK)
MetaNetX Reaction: MNXR129442

Rhodococcus sp.: amidase (EC 3.5.1.4). Source: Acyl transfer activity of an amidase from Rhodococcus sp. strain R312: formation of a wide range of hydroxamic acids (PMID 9687439).
  - Hydroxylamine + Butyramide => Butyrylhydroxamic acid + NH3; rate law Ping Pong Bi Bi; recombinant; pH 7, 22 °C; Km(Hydroxylamine) 0.178 M, concentration(Hydroxylamine) 0.5 M, Km(Butyramide) 0.0001 M, concentration(Butyramide) 0.1 M, concentration(unknown compound) 0.00165 mg/ml, kcat 229 s^-1